Drug group: Salmeterol
KEGG drug group DG01051

## Class
* Cardiovascular agent
* DG01456  Adrenergic receptor agonist
* DG01455  beta-Adrenergic receptor agonist
* DG01452  beta2-Adrenergic receptor agonist
* Metabolizing enzyme substrate
* DG01633  CYP3A/CYP3A4 substrate
* DG02913  CYP3A4 substrate

## Members
* D05792  Salmeterol (USAN/INN)
* D00687  Salmeterol xinafoate (JAN/USP)  <JP/US>

## Comment
* ATC code: R03AC12
